salinomycin
Rattus norvegicus, Comparative Toxicogenomics Database, MeSH C010327

Interactions in context:
- zinc chloride inhibits the reaction [salinomycin results in increased secretion of HEXB protein] (PMID 15272608)
